Curated chemical-gene interactions, Comparative Toxicogenomics Database
Organism: Homo sapiens

Effects on cell and tissue processes:
- [palbociclib results in increased susceptibility to the compound] which results in increased apoptotic process, in Blood, Cell Line, Tumor (PMID 27099147)

Compound: tandutinib (MeSH C464670)
